Reaction: L-alanyl-gamma-D-glutamyl-meso-2,6-diaminoheptanedioate (MNXM1107671) + N-Acetyl-D-glucosamine(anhydrous)N-Acetylmuramic acid (MNXM3060) = H(+) (MNXM1) + N-Acetyl-D-glucosamine(anhydrous)N-Acetylmuramyl-tripeptide (MNXM63489) + H2O (WATER)
Mass and charge balanced.

The same reaction in each source database:
- BiGG: L-alanine-D-glutamate-meso-2,6-diaminoheptanedioate + N-Acetyl-D-glucosamine(anhydrous)N-Acetylmuramic acid = N-Acetyl-D-glucosamine(anhydrous)N-Acetylmuramyl-tripeptide + H2O H2O

Names: N-Acetyl-D-glucosamine(anhydrous)N-Acetylmuramyl-tripeptide amidase; N-Acetyl-D-glucosamine(anhydrous)N-Acetylmuramyl-tripeptide amidase (periplasm)

Source identifiers: BiGG AGM3PA, BiGG AGM3PApp
MetaNetX MNXR192674
